US3
Homo sapiens, iPTMnet

Substrates (phosphorylation sites) (1):
- KIF3A (kinesin family member 3A): S687 (RLIMS-P); PMID 25878107
